A KEGG ortholog group

The ortholog described above: 3-cyano-L-homoalanine synthase
KEGG ortholog K28717
Symbol: nitB, artA
EC: 4.2.1.186
